CHGB (chromogranin B (secretogranin 1))
Signalling relations curated in SPIKE. Organism: Homo sapiens.

- Interacts with: MOGS (Y2H) [PMID 16169070]; ACACA (IP) [PMID 16169070, 16713569]; SLC25A6 (IP) [PMID 16169070]; POLR2E (IP) [PMID 16169070]; POLD1 (IP) [PMID 16169070]; PTEN (IP) [PMID 16169070]; CCDC92 (Y2H) [PMID 16169070]; ATXN2 (IP) [PMID 16169070, 16713569]; RXRG (IP) [PMID 16169070]; S100A8 (IP) [PMID 16169070]; YLPM1 (Y2H) [PMID 17145710]; SAFB2 (IP) [PMID 16169070]; CBFB (IP) [PMID 16169070]; MARK3 (IP) [PMID 16169070]; TUBB4B (Y2H) [PMID 16169070]; MGLL (IP) [PMID 16169070]; TWF2 (IP) [PMID 16169070]; TAFAZZIN (IP) [PMID 16169070]; RBCK1 (Y2H) [PMID 16169070]; UBTF (IP) [PMID 16169070]; FGFR3 (IP) [PMID 16169070]; OGG1 (IP) [PMID 16169070]; TUBB2A (IP) [PMID 16169070]